ATP13A3 (Homo sapiens): relations recorded in Comparative Toxicogenomics Database
This database curates links between chemicals and genes. Its gene-to-gene pairs are inferred by rule, often only because both genes are linked to the same chemical, so the cited papers may not show a direct effect.

ATP13A3 has its expression controlled by ALKBH5 [PMID 36745568]; INS [PMID 28628672]; METTL14 [PMID 36745568]; METTL3 [PMID 36745568].
ATP13A3 is affected by 17beta-estradiol [PMID 23019147, 30077407, 31614463]; 2,2',4,4'-Tetrabromodiphenyl ether [PMID 23146750]; 2-palmitoylglycerol [PMID 37199045]; 3-isobutyl-1-methyl-7H-xanthine [PMID 28628672]; 4,4'-sulfonyldiphenol [PMID 28628672, 31601247]; BKM120 [PMID 36139627]; FR900359 [PMID 37730182]; Resveratrol [PMID 23557933]; Salinomycin [PMID 19682730]; all-trans-retinoic acid [PMID 15498508, 16054129, 33167477]; aristolochic acid A [PMID 33212167]; benzo[a]pyrene diol epoxide I [PMID 19150397, 20018196]; bisphenol A [PMID 29275510, 31601247, 32145629]; caffeine [PMID 35688186]; cisplatin [PMID 27392435]; copper(II) sulfate [PMID 19549813]; dexamethasone [PMID 28628672]; diallyl trisulfide [PMID 34995734]; fulvestrant [PMID 31601247]; geldanamycin [PMID 26705709]; indometacin [PMID 28628672]; methylmercury chloride [PMID 28001369]; nickel atom [PMID 24768652]; paracetamol [PMID 21420995, 29067470]; paraquat [PMID 34097952].
ATP13A3 is affected by phenobarbital [PMID 19159669]; ribonucleotide; sotorasib [PMID 36139627]; succimer [PMID 26378955]; tamibarotene [PMID 15498508]; tert-butyl hydroperoxide [PMID 15336504]; testosterone [PMID 33359661]; thallium(I) acetate [PMID 36745568]; thimerosal [PMID 27188386]; trametinib [PMID 36139627]; valproic acid [PMID 29154799]; vorinostat [PMID 27188386].